Organism: Homo sapiens
Source: Surfaceome, subclasses

Members (5):
- NLGN1, NLGN2, NLGN3, NLGN4X, NLGN4Y

Category: Ligand;Neuroligin